Curated chemical-gene interactions, Comparative Toxicogenomics Database (part 52 of 110)
Organism: Homo sapiens

- [NOG protein co-treated with entinostat co-treated with the compound co-treated with 4-(5-benzo(1,3)dioxol-5-yl-4-pyridin-2-yl-1H-imidazol-2-yl)benzamide] results in decreased expression of LMO4 mRNA (PMID 27188386)
- [NOG protein co-treated with Phenylmercuric Acetate co-treated with the compound co-treated with 4-(5-benzo(1,3)dioxol-5-yl-4-pyridin-2-yl-1H-imidazol-2-yl)benzamide] results in decreased expression of LMO4 mRNA (PMID 27188386)
- [NOG protein co-treated with trichostatin A co-treated with the compound co-treated with 4-(5-benzo(1,3)dioxol-5-yl-4-pyridin-2-yl-1H-imidazol-2-yl)benzamide] results in increased expression of LMO4 mRNA (PMID 27188386)
- [NOG protein co-treated with Valproic Acid co-treated with the compound co-treated with 4-(5-benzo(1,3)dioxol-5-yl-4-pyridin-2-yl-1H-imidazol-2-yl)benzamide] results in increased expression of LMO4 mRNA (PMID 27188386)
- [NOG protein co-treated with entinostat co-treated with the compound co-treated with 4-(5-benzo(1,3)dioxol-5-yl-4-pyridin-2-yl-1H-imidazol-2-yl)benzamide] results in increased expression of LMO7 mRNA (PMID 27188386)
- [NOG protein co-treated with mercuric bromide co-treated with the compound co-treated with 4-(5-benzo(1,3)dioxol-5-yl-4-pyridin-2-yl-1H-imidazol-2-yl)benzamide] results in increased expression of LMO7 mRNA (PMID 27188386)
- [NOG protein co-treated with Panobinostat co-treated with the compound co-treated with 4-(5-benzo(1,3)dioxol-5-yl-4-pyridin-2-yl-1H-imidazol-2-yl)benzamide] results in increased expression of LMO7 mRNA (PMID 27188386)
- [NOG protein co-treated with p-Chloromercuribenzoic Acid co-treated with the compound co-treated with 4-(5-benzo(1,3)dioxol-5-yl-4-pyridin-2-yl-1H-imidazol-2-yl)benzamide] results in increased expression of LMO7 mRNA (PMID 27188386)
- [NOG protein co-treated with Phenylmercuric Acetate co-treated with the compound co-treated with 4-(5-benzo(1,3)dioxol-5-yl-4-pyridin-2-yl-1H-imidazol-2-yl)benzamide] results in increased expression of LMO7 mRNA (PMID 27188386)
- [NOG protein co-treated with Valproic Acid co-treated with the compound co-treated with 4-(5-benzo(1,3)dioxol-5-yl-4-pyridin-2-yl-1H-imidazol-2-yl)benzamide] results in increased expression of LMO7 mRNA (PMID 27188386)
- [NOG protein co-treated with Valproic Acid co-treated with the compound co-treated with 4-(5-benzo(1,3)dioxol-5-yl-4-pyridin-2-yl-1H-imidazol-2-yl)benzamide] results in increased expression of LMOD2 mRNA (PMID 27188386)
- [NOG protein co-treated with Vorinostat co-treated with the compound co-treated with 4-(5-benzo(1,3)dioxol-5-yl-4-pyridin-2-yl-1H-imidazol-2-yl)benzamide] results in increased expression of LMX1A mRNA (PMID 27188386)
- [NOG protein co-treated with Phenylmercuric Acetate co-treated with the compound co-treated with 4-(5-benzo(1,3)dioxol-5-yl-4-pyridin-2-yl-1H-imidazol-2-yl)benzamide] results in increased expression of LNPEP mRNA (PMID 27188386)
- [NOG protein co-treated with Thimerosal co-treated with the compound co-treated with 4-(5-benzo(1,3)dioxol-5-yl-4-pyridin-2-yl-1H-imidazol-2-yl)benzamide] results in decreased expression of LNPEP mRNA (PMID 27188386)
- [NOG protein co-treated with trichostatin A co-treated with the compound co-treated with 4-(5-benzo(1,3)dioxol-5-yl-4-pyridin-2-yl-1H-imidazol-2-yl)benzamide] results in increased expression of LNPEP mRNA (PMID 27188386)
- [NOG protein co-treated with Valproic Acid co-treated with the compound co-treated with 4-(5-benzo(1,3)dioxol-5-yl-4-pyridin-2-yl-1H-imidazol-2-yl)benzamide] results in increased expression of LNPEP mRNA (PMID 27188386)
- [NOG protein co-treated with entinostat co-treated with the compound co-treated with 4-(5-benzo(1,3)dioxol-5-yl-4-pyridin-2-yl-1H-imidazol-2-yl)benzamide] results in decreased expression of LNPK mRNA (PMID 27188386)
- [NOG protein co-treated with entinostat co-treated with the compound co-treated with 4-(5-benzo(1,3)dioxol-5-yl-4-pyridin-2-yl-1H-imidazol-2-yl)benzamide] results in increased expression of LNX1 mRNA (PMID 27188386)
- [NOG protein co-treated with mercuric bromide co-treated with the compound co-treated with 4-(5-benzo(1,3)dioxol-5-yl-4-pyridin-2-yl-1H-imidazol-2-yl)benzamide] results in increased expression of LNX1 mRNA (PMID 27188386)
- [NOG protein co-treated with Panobinostat co-treated with the compound co-treated with 4-(5-benzo(1,3)dioxol-5-yl-4-pyridin-2-yl-1H-imidazol-2-yl)benzamide] results in increased expression of LNX1 mRNA (PMID 27188386)
- [NOG protein co-treated with p-Chloromercuribenzoic Acid co-treated with the compound co-treated with 4-(5-benzo(1,3)dioxol-5-yl-4-pyridin-2-yl-1H-imidazol-2-yl)benzamide] results in increased expression of LNX1 mRNA (PMID 27188386)
- [NOG protein co-treated with Phenylmercuric Acetate co-treated with the compound co-treated with 4-(5-benzo(1,3)dioxol-5-yl-4-pyridin-2-yl-1H-imidazol-2-yl)benzamide] results in increased expression of LNX1 mRNA (PMID 27188386)
- [NOG protein co-treated with trichostatin A co-treated with the compound co-treated with 4-(5-benzo(1,3)dioxol-5-yl-4-pyridin-2-yl-1H-imidazol-2-yl)benzamide] results in increased expression of LNX1 mRNA (PMID 27188386)
- [NOG protein co-treated with Valproic Acid co-treated with the compound co-treated with 4-(5-benzo(1,3)dioxol-5-yl-4-pyridin-2-yl-1H-imidazol-2-yl)benzamide] results in increased expression of LNX1 mRNA (PMID 27188386)
- [NOG protein co-treated with Phenylmercuric Acetate co-treated with the compound co-treated with 4-(5-benzo(1,3)dioxol-5-yl-4-pyridin-2-yl-1H-imidazol-2-yl)benzamide] results in increased expression of LONP2 mRNA (PMID 27188386)
- [NOG protein co-treated with p-Chloromercuribenzoic Acid co-treated with the compound co-treated with 4-(5-benzo(1,3)dioxol-5-yl-4-pyridin-2-yl-1H-imidazol-2-yl)benzamide] results in increased expression of LONRF3 mRNA (PMID 27188386)
- [NOG protein co-treated with Phenylmercuric Acetate co-treated with the compound co-treated with 4-(5-benzo(1,3)dioxol-5-yl-4-pyridin-2-yl-1H-imidazol-2-yl)benzamide] results in increased expression of LOX mRNA (PMID 27188386)
- [NOG protein co-treated with Phenylmercuric Acetate co-treated with the compound co-treated with 4-(5-benzo(1,3)dioxol-5-yl-4-pyridin-2-yl-1H-imidazol-2-yl)benzamide] results in decreased expression of LPAR1 mRNA (PMID 27188386)
- [NOG protein co-treated with trichostatin A co-treated with the compound co-treated with 4-(5-benzo(1,3)dioxol-5-yl-4-pyridin-2-yl-1H-imidazol-2-yl)benzamide] results in decreased expression of LPAR1 mRNA (PMID 27188386)
- [NOG protein co-treated with Valproic Acid co-treated with the compound co-treated with 4-(5-benzo(1,3)dioxol-5-yl-4-pyridin-2-yl-1H-imidazol-2-yl)benzamide] results in decreased expression of LPAR1 mRNA (PMID 27188386)
- [NOG protein co-treated with Valproic Acid co-treated with the compound co-treated with 4-(5-benzo(1,3)dioxol-5-yl-4-pyridin-2-yl-1H-imidazol-2-yl)benzamide] results in decreased expression of LPAR2 mRNA (PMID 27188386)
- [NOG protein co-treated with entinostat co-treated with the compound co-treated with 4-(5-benzo(1,3)dioxol-5-yl-4-pyridin-2-yl-1H-imidazol-2-yl)benzamide] results in increased expression of LPAR3 mRNA (PMID 27188386)
- [NOG protein co-treated with mercuric bromide co-treated with the compound co-treated with 4-(5-benzo(1,3)dioxol-5-yl-4-pyridin-2-yl-1H-imidazol-2-yl)benzamide] results in decreased expression of LPAR3 mRNA (PMID 27188386)
- [NOG protein co-treated with Phenylmercuric Acetate co-treated with the compound co-treated with 4-(5-benzo(1,3)dioxol-5-yl-4-pyridin-2-yl-1H-imidazol-2-yl)benzamide] results in decreased expression of LPAR3 mRNA (PMID 27188386)
- [NOG protein co-treated with trichostatin A co-treated with the compound co-treated with 4-(5-benzo(1,3)dioxol-5-yl-4-pyridin-2-yl-1H-imidazol-2-yl)benzamide] results in increased expression of LPAR3 mRNA (PMID 27188386)
- [NOG protein co-treated with Valproic Acid co-treated with the compound co-treated with 4-(5-benzo(1,3)dioxol-5-yl-4-pyridin-2-yl-1H-imidazol-2-yl)benzamide] results in increased expression of LPAR3 mRNA (PMID 27188386)
- [NOG protein co-treated with Phenylmercuric Acetate co-treated with the compound co-treated with 4-(5-benzo(1,3)dioxol-5-yl-4-pyridin-2-yl-1H-imidazol-2-yl)benzamide] results in decreased expression of LPAR4 mRNA (PMID 27188386)
- [NOG protein co-treated with trichostatin A co-treated with the compound co-treated with 4-(5-benzo(1,3)dioxol-5-yl-4-pyridin-2-yl-1H-imidazol-2-yl)benzamide] results in decreased expression of LPAR4 mRNA (PMID 27188386)
- [NOG protein co-treated with Valproic Acid co-treated with the compound co-treated with 4-(5-benzo(1,3)dioxol-5-yl-4-pyridin-2-yl-1H-imidazol-2-yl)benzamide] results in decreased expression of LPAR4 mRNA (PMID 27188386)
- [NOG protein co-treated with Valproic Acid co-treated with the compound co-treated with 4-(5-benzo(1,3)dioxol-5-yl-4-pyridin-2-yl-1H-imidazol-2-yl)benzamide] results in increased expression of LPAR5 mRNA (PMID 27188386)
- [NOG protein co-treated with Panobinostat co-treated with the compound co-treated with 4-(5-benzo(1,3)dioxol-5-yl-4-pyridin-2-yl-1H-imidazol-2-yl)benzamide] results in increased expression of LPAR6 mRNA (PMID 27188386)
- [NOG protein co-treated with Phenylmercuric Acetate co-treated with the compound co-treated with 4-(5-benzo(1,3)dioxol-5-yl-4-pyridin-2-yl-1H-imidazol-2-yl)benzamide] results in increased expression of LPAR6 mRNA (PMID 27188386)
- [NOG protein co-treated with trichostatin A co-treated with the compound co-treated with 4-(5-benzo(1,3)dioxol-5-yl-4-pyridin-2-yl-1H-imidazol-2-yl)benzamide] results in increased expression of LPAR6 mRNA (PMID 27188386)
- [NOG protein co-treated with Vorinostat co-treated with the compound co-treated with 4-(5-benzo(1,3)dioxol-5-yl-4-pyridin-2-yl-1H-imidazol-2-yl)benzamide] results in increased expression of LPAR6 mRNA (PMID 27188386)
- [NOG protein co-treated with trichostatin A co-treated with the compound co-treated with 4-(5-benzo(1,3)dioxol-5-yl-4-pyridin-2-yl-1H-imidazol-2-yl)benzamide] results in increased expression of LPCAT1 mRNA (PMID 27188386)
- [NOG protein co-treated with Valproic Acid co-treated with the compound co-treated with 4-(5-benzo(1,3)dioxol-5-yl-4-pyridin-2-yl-1H-imidazol-2-yl)benzamide] results in increased expression of LPCAT2 mRNA (PMID 27188386)
- [NOG protein co-treated with entinostat co-treated with the compound co-treated with 4-(5-benzo(1,3)dioxol-5-yl-4-pyridin-2-yl-1H-imidazol-2-yl)benzamide] results in decreased expression of LPCAT4 mRNA (PMID 27188386)
- [NOG protein co-treated with Valproic Acid co-treated with the compound co-treated with 4-(5-benzo(1,3)dioxol-5-yl-4-pyridin-2-yl-1H-imidazol-2-yl)benzamide] results in decreased expression of LPCAT4 mRNA (PMID 27188386)
- [NOG protein co-treated with entinostat co-treated with the compound co-treated with 4-(5-benzo(1,3)dioxol-5-yl-4-pyridin-2-yl-1H-imidazol-2-yl)benzamide] results in increased expression of LPGAT1 mRNA (PMID 27188386)
- [NOG protein co-treated with methylmercuric chloride co-treated with the compound co-treated with 4-(5-benzo(1,3)dioxol-5-yl-4-pyridin-2-yl-1H-imidazol-2-yl)benzamide] results in decreased expression of LPGAT1 mRNA (PMID 27188386)
- [NOG protein co-treated with Valproic Acid co-treated with the compound co-treated with 4-(5-benzo(1,3)dioxol-5-yl-4-pyridin-2-yl-1H-imidazol-2-yl)benzamide] results in increased expression of LPGAT1 mRNA (PMID 27188386)
- [NOG protein co-treated with Vorinostat co-treated with the compound co-treated with 4-(5-benzo(1,3)dioxol-5-yl-4-pyridin-2-yl-1H-imidazol-2-yl)benzamide] results in increased expression of LPGAT1 mRNA (PMID 27188386)
- [NOG protein co-treated with entinostat co-treated with the compound co-treated with 4-(5-benzo(1,3)dioxol-5-yl-4-pyridin-2-yl-1H-imidazol-2-yl)benzamide] results in decreased expression of LPIN1 mRNA (PMID 27188386)
- [NOG protein co-treated with Valproic Acid co-treated with the compound co-treated with 4-(5-benzo(1,3)dioxol-5-yl-4-pyridin-2-yl-1H-imidazol-2-yl)benzamide] results in decreased expression of LPL mRNA (PMID 27188386)
- [NOG protein co-treated with Phenylmercuric Acetate co-treated with the compound co-treated with 4-(5-benzo(1,3)dioxol-5-yl-4-pyridin-2-yl-1H-imidazol-2-yl)benzamide] results in increased expression of LPP mRNA (PMID 27188386)
- [NOG protein co-treated with trichostatin A co-treated with the compound co-treated with 4-(5-benzo(1,3)dioxol-5-yl-4-pyridin-2-yl-1H-imidazol-2-yl)benzamide] results in increased expression of LPP mRNA (PMID 27188386)
- [NOG protein co-treated with Valproic Acid co-treated with the compound co-treated with 4-(5-benzo(1,3)dioxol-5-yl-4-pyridin-2-yl-1H-imidazol-2-yl)benzamide] results in increased expression of LPP mRNA (PMID 27188386)
- [NOG protein co-treated with Phenylmercuric Acetate co-treated with the compound co-treated with 4-(5-benzo(1,3)dioxol-5-yl-4-pyridin-2-yl-1H-imidazol-2-yl)benzamide] results in decreased expression of LRAT mRNA (PMID 27188386)
- [NOG protein co-treated with entinostat co-treated with the compound co-treated with 4-(5-benzo(1,3)dioxol-5-yl-4-pyridin-2-yl-1H-imidazol-2-yl)benzamide] results in decreased expression of LRATD1 mRNA (PMID 27188386)
- [NOG protein co-treated with Phenylmercuric Acetate co-treated with the compound co-treated with 4-(5-benzo(1,3)dioxol-5-yl-4-pyridin-2-yl-1H-imidazol-2-yl)benzamide] results in increased expression of LRATD1 mRNA (PMID 27188386)
- [NOG protein co-treated with trichostatin A co-treated with the compound co-treated with 4-(5-benzo(1,3)dioxol-5-yl-4-pyridin-2-yl-1H-imidazol-2-yl)benzamide] results in decreased expression of LRATD2 mRNA (PMID 27188386)
- [NOG protein co-treated with Phenylmercuric Acetate co-treated with the compound co-treated with 4-(5-benzo(1,3)dioxol-5-yl-4-pyridin-2-yl-1H-imidazol-2-yl)benzamide] results in increased expression of LRCH1 mRNA (PMID 27188386)
- [NOG protein co-treated with trichostatin A co-treated with the compound co-treated with 4-(5-benzo(1,3)dioxol-5-yl-4-pyridin-2-yl-1H-imidazol-2-yl)benzamide] results in increased expression of LRCH1 mRNA (PMID 27188386)
- [NOG protein co-treated with Valproic Acid co-treated with the compound co-treated with 4-(5-benzo(1,3)dioxol-5-yl-4-pyridin-2-yl-1H-imidazol-2-yl)benzamide] results in increased expression of LRCH1 mRNA (PMID 27188386)
- [NOG protein co-treated with Valproic Acid co-treated with the compound co-treated with 4-(5-benzo(1,3)dioxol-5-yl-4-pyridin-2-yl-1H-imidazol-2-yl)benzamide] results in increased expression of LRFN1 mRNA (PMID 27188386)
- [NOG protein co-treated with Vorinostat co-treated with the compound co-treated with 4-(5-benzo(1,3)dioxol-5-yl-4-pyridin-2-yl-1H-imidazol-2-yl)benzamide] results in increased expression of LRFN5 mRNA (PMID 27188386)
- [NOG protein co-treated with Panobinostat co-treated with the compound co-treated with 4-(5-benzo(1,3)dioxol-5-yl-4-pyridin-2-yl-1H-imidazol-2-yl)benzamide] results in decreased expression of LRIG1 mRNA (PMID 27188386)
- [NOG protein co-treated with Phenylmercuric Acetate co-treated with the compound co-treated with 4-(5-benzo(1,3)dioxol-5-yl-4-pyridin-2-yl-1H-imidazol-2-yl)benzamide] results in decreased expression of LRIG1 mRNA (PMID 27188386)
- [NOG protein co-treated with trichostatin A co-treated with the compound co-treated with 4-(5-benzo(1,3)dioxol-5-yl-4-pyridin-2-yl-1H-imidazol-2-yl)benzamide] results in decreased expression of LRIG1 mRNA (PMID 27188386)
- [NOG protein co-treated with Valproic Acid co-treated with the compound co-treated with 4-(5-benzo(1,3)dioxol-5-yl-4-pyridin-2-yl-1H-imidazol-2-yl)benzamide] results in decreased expression of LRIG1 mRNA (PMID 27188386)
- [NOG protein co-treated with Vorinostat co-treated with the compound co-treated with 4-(5-benzo(1,3)dioxol-5-yl-4-pyridin-2-yl-1H-imidazol-2-yl)benzamide] results in decreased expression of LRIG1 mRNA (PMID 27188386)
- [NOG protein co-treated with trichostatin A co-treated with the compound co-treated with 4-(5-benzo(1,3)dioxol-5-yl-4-pyridin-2-yl-1H-imidazol-2-yl)benzamide] results in decreased expression of LRIG3 mRNA (PMID 27188386)
- [NOG protein co-treated with Valproic Acid co-treated with the compound co-treated with 4-(5-benzo(1,3)dioxol-5-yl-4-pyridin-2-yl-1H-imidazol-2-yl)benzamide] results in decreased expression of LRIG3 mRNA (PMID 27188386)
- [NOG protein co-treated with mercuric bromide co-treated with the compound co-treated with 4-(5-benzo(1,3)dioxol-5-yl-4-pyridin-2-yl-1H-imidazol-2-yl)benzamide] results in increased expression of LRP10 mRNA (PMID 27188386)
- [NOG protein co-treated with Phenylmercuric Acetate co-treated with the compound co-treated with 4-(5-benzo(1,3)dioxol-5-yl-4-pyridin-2-yl-1H-imidazol-2-yl)benzamide] results in increased expression of LRP10 mRNA (PMID 27188386)
- [NOG protein co-treated with trichostatin A co-treated with the compound co-treated with 4-(5-benzo(1,3)dioxol-5-yl-4-pyridin-2-yl-1H-imidazol-2-yl)benzamide] results in increased expression of LRP10 mRNA (PMID 27188386)
- [NOG protein co-treated with Valproic Acid co-treated with the compound co-treated with 4-(5-benzo(1,3)dioxol-5-yl-4-pyridin-2-yl-1H-imidazol-2-yl)benzamide] results in increased expression of LRP10 mRNA (PMID 27188386)
- [NOG protein co-treated with Phenylmercuric Acetate co-treated with the compound co-treated with 4-(5-benzo(1,3)dioxol-5-yl-4-pyridin-2-yl-1H-imidazol-2-yl)benzamide] results in increased expression of LRP11 mRNA (PMID 27188386)
- [NOG protein co-treated with Valproic Acid co-treated with the compound co-treated with 4-(5-benzo(1,3)dioxol-5-yl-4-pyridin-2-yl-1H-imidazol-2-yl)benzamide] results in increased expression of LRP11 mRNA (PMID 27188386)
- [NOG protein co-treated with entinostat co-treated with the compound co-treated with 4-(5-benzo(1,3)dioxol-5-yl-4-pyridin-2-yl-1H-imidazol-2-yl)benzamide] results in decreased expression of LRP12 mRNA (PMID 27188386)
- [NOG protein co-treated with Panobinostat co-treated with the compound co-treated with 4-(5-benzo(1,3)dioxol-5-yl-4-pyridin-2-yl-1H-imidazol-2-yl)benzamide] results in decreased expression of LRP12 mRNA (PMID 27188386)
- [NOG protein co-treated with trichostatin A co-treated with the compound co-treated with 4-(5-benzo(1,3)dioxol-5-yl-4-pyridin-2-yl-1H-imidazol-2-yl)benzamide] results in decreased expression of LRP12 mRNA (PMID 27188386)
- [NOG protein co-treated with entinostat co-treated with the compound co-treated with 4-(5-benzo(1,3)dioxol-5-yl-4-pyridin-2-yl-1H-imidazol-2-yl)benzamide] results in decreased expression of LRP2 mRNA (PMID 27188386)
- [NOG protein co-treated with Panobinostat co-treated with the compound co-treated with 4-(5-benzo(1,3)dioxol-5-yl-4-pyridin-2-yl-1H-imidazol-2-yl)benzamide] results in decreased expression of LRP2 mRNA (PMID 27188386)
- [NOG protein co-treated with trichostatin A co-treated with the compound co-treated with 4-(5-benzo(1,3)dioxol-5-yl-4-pyridin-2-yl-1H-imidazol-2-yl)benzamide] results in decreased expression of LRP2 mRNA (PMID 27188386)
- [NOG protein co-treated with Vorinostat co-treated with the compound co-treated with 4-(5-benzo(1,3)dioxol-5-yl-4-pyridin-2-yl-1H-imidazol-2-yl)benzamide] results in decreased expression of LRP2 mRNA (PMID 27188386)
- [NOG protein co-treated with trichostatin A co-treated with the compound co-treated with 4-(5-benzo(1,3)dioxol-5-yl-4-pyridin-2-yl-1H-imidazol-2-yl)benzamide] results in increased expression of LRP4 mRNA (PMID 27188386)
- [NOG protein co-treated with Valproic Acid co-treated with the compound co-treated with 4-(5-benzo(1,3)dioxol-5-yl-4-pyridin-2-yl-1H-imidazol-2-yl)benzamide] results in increased expression of LRP4 mRNA (PMID 27188386)
- [NOG protein co-treated with Vorinostat co-treated with the compound co-treated with 4-(5-benzo(1,3)dioxol-5-yl-4-pyridin-2-yl-1H-imidazol-2-yl)benzamide] results in increased expression of LRP4 mRNA (PMID 27188386)
- [NOG protein co-treated with Phenylmercuric Acetate co-treated with the compound co-treated with 4-(5-benzo(1,3)dioxol-5-yl-4-pyridin-2-yl-1H-imidazol-2-yl)benzamide] results in decreased expression of LRP6 mRNA (PMID 27188386)
- [NOG protein co-treated with trichostatin A co-treated with the compound co-treated with 4-(5-benzo(1,3)dioxol-5-yl-4-pyridin-2-yl-1H-imidazol-2-yl)benzamide] results in decreased expression of LRP6 mRNA (PMID 27188386)
- [NOG protein co-treated with methylmercuric chloride co-treated with the compound co-treated with 4-(5-benzo(1,3)dioxol-5-yl-4-pyridin-2-yl-1H-imidazol-2-yl)benzamide] results in increased expression of LRP8 mRNA (PMID 27188386)
- [NOG protein co-treated with Panobinostat co-treated with the compound co-treated with 4-(5-benzo(1,3)dioxol-5-yl-4-pyridin-2-yl-1H-imidazol-2-yl)benzamide] results in decreased expression of LRP8 mRNA (PMID 27188386)
- [NOG protein co-treated with Phenylmercuric Acetate co-treated with the compound co-treated with 4-(5-benzo(1,3)dioxol-5-yl-4-pyridin-2-yl-1H-imidazol-2-yl)benzamide] results in decreased expression of LRP8 mRNA (PMID 27188386)
- [NOG protein co-treated with Valproic Acid co-treated with the compound co-treated with 4-(5-benzo(1,3)dioxol-5-yl-4-pyridin-2-yl-1H-imidazol-2-yl)benzamide] results in decreased expression of LRP8 mRNA (PMID 27188386)
- [NOG protein co-treated with Valproic Acid co-treated with the compound co-treated with 4-(5-benzo(1,3)dioxol-5-yl-4-pyridin-2-yl-1H-imidazol-2-yl)benzamide] results in decreased expression of LRPAP1 mRNA (PMID 27188386)
- [NOG protein co-treated with Valproic Acid co-treated with the compound co-treated with 4-(5-benzo(1,3)dioxol-5-yl-4-pyridin-2-yl-1H-imidazol-2-yl)benzamide] results in increased expression of LRPPRC mRNA (PMID 27188386)
- [NOG protein co-treated with Valproic Acid co-treated with the compound co-treated with 4-(5-benzo(1,3)dioxol-5-yl-4-pyridin-2-yl-1H-imidazol-2-yl)benzamide] results in increased expression of LRRC1 mRNA (PMID 27188386)
- [NOG protein co-treated with Valproic Acid co-treated with the compound co-treated with 4-(5-benzo(1,3)dioxol-5-yl-4-pyridin-2-yl-1H-imidazol-2-yl)benzamide] results in increased expression of LRRC10B mRNA (PMID 27188386)
- [NOG protein co-treated with entinostat co-treated with the compound co-treated with 4-(5-benzo(1,3)dioxol-5-yl-4-pyridin-2-yl-1H-imidazol-2-yl)benzamide] results in increased expression of LRRC17 mRNA (PMID 27188386)
- [NOG protein co-treated with Panobinostat co-treated with the compound co-treated with 4-(5-benzo(1,3)dioxol-5-yl-4-pyridin-2-yl-1H-imidazol-2-yl)benzamide] results in increased expression of LRRC17 mRNA (PMID 27188386)
- [NOG protein co-treated with trichostatin A co-treated with the compound co-treated with 4-(5-benzo(1,3)dioxol-5-yl-4-pyridin-2-yl-1H-imidazol-2-yl)benzamide] results in increased expression of LRRC17 mRNA (PMID 27188386)
- [NOG protein co-treated with Valproic Acid co-treated with the compound co-treated with 4-(5-benzo(1,3)dioxol-5-yl-4-pyridin-2-yl-1H-imidazol-2-yl)benzamide] results in increased expression of LRRC17 mRNA (PMID 27188386)
- [NOG protein co-treated with Phenylmercuric Acetate co-treated with the compound co-treated with 4-(5-benzo(1,3)dioxol-5-yl-4-pyridin-2-yl-1H-imidazol-2-yl)benzamide] results in decreased expression of LRRC20 mRNA (PMID 27188386)
- [NOG protein co-treated with Phenylmercuric Acetate co-treated with the compound co-treated with 4-(5-benzo(1,3)dioxol-5-yl-4-pyridin-2-yl-1H-imidazol-2-yl)benzamide] results in increased expression of LRRC28 mRNA (PMID 27188386)
- [NOG protein co-treated with mercuric bromide co-treated with the compound co-treated with 4-(5-benzo(1,3)dioxol-5-yl-4-pyridin-2-yl-1H-imidazol-2-yl)benzamide] results in decreased expression of LRRC34 mRNA (PMID 27188386)
- [NOG protein co-treated with p-Chloromercuribenzoic Acid co-treated with the compound co-treated with 4-(5-benzo(1,3)dioxol-5-yl-4-pyridin-2-yl-1H-imidazol-2-yl)benzamide] results in decreased expression of LRRC34 mRNA (PMID 27188386)
- [NOG protein co-treated with Phenylmercuric Acetate co-treated with the compound co-treated with 4-(5-benzo(1,3)dioxol-5-yl-4-pyridin-2-yl-1H-imidazol-2-yl)benzamide] results in decreased expression of LRRC34 mRNA (PMID 27188386)
- [NOG protein co-treated with trichostatin A co-treated with the compound co-treated with 4-(5-benzo(1,3)dioxol-5-yl-4-pyridin-2-yl-1H-imidazol-2-yl)benzamide] results in decreased expression of LRRC34 mRNA (PMID 27188386)
- [NOG protein co-treated with Valproic Acid co-treated with the compound co-treated with 4-(5-benzo(1,3)dioxol-5-yl-4-pyridin-2-yl-1H-imidazol-2-yl)benzamide] results in decreased expression of LRRC34 mRNA (PMID 27188386)
- [NOG protein co-treated with Valproic Acid co-treated with the compound co-treated with 4-(5-benzo(1,3)dioxol-5-yl-4-pyridin-2-yl-1H-imidazol-2-yl)benzamide] results in decreased expression of LRRC37A4P mRNA (PMID 27188386)
- [NOG protein co-treated with Valproic Acid co-treated with the compound co-treated with 4-(5-benzo(1,3)dioxol-5-yl-4-pyridin-2-yl-1H-imidazol-2-yl)benzamide] results in decreased expression of LRRC37BP1 mRNA (PMID 27188386)
- [NOG protein co-treated with entinostat co-treated with the compound co-treated with 4-(5-benzo(1,3)dioxol-5-yl-4-pyridin-2-yl-1H-imidazol-2-yl)benzamide] results in decreased expression of LRRC3B mRNA (PMID 27188386)
- [NOG protein co-treated with mercuric bromide co-treated with the compound co-treated with 4-(5-benzo(1,3)dioxol-5-yl-4-pyridin-2-yl-1H-imidazol-2-yl)benzamide] results in decreased expression of LRRC3B mRNA (PMID 27188386)
- [NOG protein co-treated with Panobinostat co-treated with the compound co-treated with 4-(5-benzo(1,3)dioxol-5-yl-4-pyridin-2-yl-1H-imidazol-2-yl)benzamide] results in decreased expression of LRRC3B mRNA (PMID 27188386)
- [NOG protein co-treated with p-Chloromercuribenzoic Acid co-treated with the compound co-treated with 4-(5-benzo(1,3)dioxol-5-yl-4-pyridin-2-yl-1H-imidazol-2-yl)benzamide] results in decreased expression of LRRC3B mRNA (PMID 27188386)
- [NOG protein co-treated with Phenylmercuric Acetate co-treated with the compound co-treated with 4-(5-benzo(1,3)dioxol-5-yl-4-pyridin-2-yl-1H-imidazol-2-yl)benzamide] results in decreased expression of LRRC3B mRNA (PMID 27188386)
- [NOG protein co-treated with trichostatin A co-treated with the compound co-treated with 4-(5-benzo(1,3)dioxol-5-yl-4-pyridin-2-yl-1H-imidazol-2-yl)benzamide] results in decreased expression of LRRC3B mRNA (PMID 27188386)
- [NOG protein co-treated with Valproic Acid co-treated with the compound co-treated with 4-(5-benzo(1,3)dioxol-5-yl-4-pyridin-2-yl-1H-imidazol-2-yl)benzamide] results in decreased expression of LRRC3B mRNA (PMID 27188386)
- [NOG protein co-treated with Vorinostat co-treated with the compound co-treated with 4-(5-benzo(1,3)dioxol-5-yl-4-pyridin-2-yl-1H-imidazol-2-yl)benzamide] results in decreased expression of LRRC3B mRNA (PMID 27188386)
- [NOG protein co-treated with entinostat co-treated with the compound co-treated with 4-(5-benzo(1,3)dioxol-5-yl-4-pyridin-2-yl-1H-imidazol-2-yl)benzamide] results in decreased expression of LRRC4 mRNA (PMID 27188386)
- [NOG protein co-treated with trichostatin A co-treated with the compound co-treated with 4-(5-benzo(1,3)dioxol-5-yl-4-pyridin-2-yl-1H-imidazol-2-yl)benzamide] results in decreased expression of LRRC4 mRNA (PMID 27188386)
- [NOG protein co-treated with Valproic Acid co-treated with the compound co-treated with 4-(5-benzo(1,3)dioxol-5-yl-4-pyridin-2-yl-1H-imidazol-2-yl)benzamide] results in decreased expression of LRRC4 mRNA (PMID 27188386)
- [NOG protein co-treated with trichostatin A co-treated with the compound co-treated with 4-(5-benzo(1,3)dioxol-5-yl-4-pyridin-2-yl-1H-imidazol-2-yl)benzamide] results in decreased expression of LRRC49 mRNA (PMID 27188386)
- [NOG protein co-treated with Phenylmercuric Acetate co-treated with the compound co-treated with 4-(5-benzo(1,3)dioxol-5-yl-4-pyridin-2-yl-1H-imidazol-2-yl)benzamide] results in decreased expression of LRRC4C mRNA (PMID 27188386)
- [NOG protein co-treated with trichostatin A co-treated with the compound co-treated with 4-(5-benzo(1,3)dioxol-5-yl-4-pyridin-2-yl-1H-imidazol-2-yl)benzamide] results in increased expression of LRRC4C mRNA (PMID 27188386)
- [NOG protein co-treated with Valproic Acid co-treated with the compound co-treated with 4-(5-benzo(1,3)dioxol-5-yl-4-pyridin-2-yl-1H-imidazol-2-yl)benzamide] results in increased expression of LRRC4C mRNA (PMID 27188386)
- [NOG protein co-treated with Vorinostat co-treated with the compound co-treated with 4-(5-benzo(1,3)dioxol-5-yl-4-pyridin-2-yl-1H-imidazol-2-yl)benzamide] results in increased expression of LRRC4C mRNA (PMID 27188386)
- [NOG protein co-treated with belinostat co-treated with the compound co-treated with 4-(5-benzo(1,3)dioxol-5-yl-4-pyridin-2-yl-1H-imidazol-2-yl)benzamide] results in decreased expression of LRRC55 mRNA (PMID 27188386)
- [NOG protein co-treated with entinostat co-treated with the compound co-treated with 4-(5-benzo(1,3)dioxol-5-yl-4-pyridin-2-yl-1H-imidazol-2-yl)benzamide] results in decreased expression of LRRC55 mRNA (PMID 27188386)
- [NOG protein co-treated with Panobinostat co-treated with the compound co-treated with 4-(5-benzo(1,3)dioxol-5-yl-4-pyridin-2-yl-1H-imidazol-2-yl)benzamide] results in decreased expression of LRRC55 mRNA (PMID 27188386)
- [NOG protein co-treated with p-Chloromercuribenzoic Acid co-treated with the compound co-treated with 4-(5-benzo(1,3)dioxol-5-yl-4-pyridin-2-yl-1H-imidazol-2-yl)benzamide] results in decreased expression of LRRC55 mRNA (PMID 27188386)
- [NOG protein co-treated with Phenylmercuric Acetate co-treated with the compound co-treated with 4-(5-benzo(1,3)dioxol-5-yl-4-pyridin-2-yl-1H-imidazol-2-yl)benzamide] results in decreased expression of LRRC55 mRNA (PMID 27188386)

Compound: dorsomorphin (MeSH C516138)
